Organism: Escherichia coli (strain SMS-3-5 / SECEC)

Sub-pathway: 3-deoxy-D-manno-octulosonate from D-ribulose 5-phosphate
Step 2 of 3: 2-dehydro-3-deoxyphosphooctonate aldolase, gene kdsA (EcSMS35_1927), UniProt B1LH85, EC 2.5.1.55
  D-arabinose 5-phosphate + phosphoenolpyruvate + H2O = 3-deoxy-alpha-D-manno-2-octulosonate-8-phosphate + phosphate [RHEA:14053]
  Location: Cytoplasm
  Evidence for the pathway: by sequence model

Pathway: 3-deoxy-D-manno-octulosonate biosynthesis (carbohydrate biosynthesis) in Escherichia coli (strain SMS-3-5 / SECEC).
